Ortholog: armadillo repeat-containing X-linked protein 5
KEGG ortholog K26233
Symbol: ARMCX5

## Genes in model organisms
Homo sapiens (human): ARMCX5
Rattus norvegicus (rat): Armcx5
